Reaction: diphosphate (MNXM11) + alpha-curcumene (MNXM733703) = (2E,6E)-farnesyl diphosphate (MNXM1363833)
Not balanced or not checked.

The same reaction in each source database:
- MetaCyc: (2E,6E)-farnesyl diphosphate => alpha-curcumene + diphosphate
- ModelSEED: Farnesyldiphosphate = PPi + 3 H+ + CPD-11391

Names: RXN-10597.c

Source identifiers: MetaCyc RXN-10597, ModelSEED rxn20953
MetaNetX MNXR116397
